Pathway figure: Molecular pathways triggered by caloric restriction at a glance
Paper: Calorie Restriction for Cancer Prevention and Therapy: Mechanisms, Expectations, and Efficacy. Chiara Vidoni, et al. J Cancer Prev. 2021 Dec 30;26(4):224-236. PMC8749320, F1
Candidate Homo sapiens genes, from OCR of the figure and alias matching: MAP1LC3A, ANGPT1, ANGPT2, ANGPT4, AREG, BDNF, CSF1, EFNA1, EFNA2, EFNA3, EFNA4, EFNA5, EGF, EREG, FGF1, FGF10, FGF16, FGF17, FGF18, FGF19, FGF2, FGF20, FGF21, FGF22, FGF23, FGF3, FGF4, FGF5, FGF6, FGF7, FGF8, FGF9, FLT3LG, HGF, IGF1, IGF2, INS, KITLG, NGF, NTF3, NTF4, PDGFA, PDGFB, PDGFC, PDGFD, PGF, TGFA, VEGFA, VEGFB, VEGFC, VEGFD, AKT1, AKT2, AKT3, MTOR, RPTOR, HK2, KCNA5, KIF2A, KLK2, HOOK2, ATP8A2, PRKAA1, PRKAA2, PRKAB1, PRKAB2, PRKAG1, PRKAG2, PRKAG3

Caption: Caloric restriction impinges on nutrient-sensing pathways to modulate several aspects of cancer cell behavior. Briefly, amino acids availability influences protein synthesis, and hormones and growth factors elicit PI3KC1-AKT axis, while glucose intake induces glycolysis that in turn results in lactic acid production. All these pathways cross-talk and converge on mTORC1 that acts as the central hub governing cell metabolism. The latter is a negative regulator of autophagy, a lysosomal-driven catabolic pathway devoted to the macromolecular turnover that is upregulated in response to various cellular stimuli, such as nutrient shortage. PI3KC1, phosphatidylinositol 3-kinase catalytic subunit type 3; HK2, hexokinase 2; AKT, protein kinase B; G6P, glucose-6-phosphate; mTORC1, mTOR complex 1; AMPK, AMP-activated kinase; ULKC1, Unc-51 like autophagy activating kinase 1 complex 1; BECN1, beclin 1; LC3, light chain 3.
